Targets of PHO23
Saccharomyces cerevisiae S288C, Saccharomyces Genome Database

Regulator gene: YNL097C, Pho23p

Activated targets (2):
- CTT1 (YGR088W), catalase T: Northern assay, cellular response to heat
- ALD3 (YMR169C), aldehyde dehydrogenase (NAD(+)) ALD3: Northern assay, cellular response to heat
